MNXR187299: reaction in the MetaNetX namespace

Reaction: H(+) + N(pros)-phospho-L-histidine residue + H2O = Protein-Histidines + phosphate
Mass and charge balanced.
Compounds:
- H(+) (MNXM1; mnx:PROTON), H, charge 1, SMILES [H+]
- N(pros)-phospho-L-histidine residue (MNXM726468; chebi:64837), C6H6N3O4P*2, charge -2, SMILES [*]N[C@@H](CC1=CN=CN1P(=O)([O-])[O-])C([*])=O
- H2O (WATER; mnx:WATER), H2O, charge 0, SMILES [H]O[H]
- Protein-Histidines (MNXM680853; seedM:cpd27934), C6H8N3O*2, charge 1, SMILES [*][NH2+][C@@H](CC1=CNC=N1)C([*])=O
- phosphate (MNXM9; chebi:43474), HO4P, charge -2, SMILES [H]OP(=O)([O-])[O-]

The same reaction in each source database:
- ModelSEED rxn47157: H2O + PTSH-PHOSPHORYLATED = Phosphate + Protein-Histidines
